Ortholog: gap junction alpha-4 protein
KEGG ortholog K07613
Symbol: GJA4, CX37

## Functional classification
  KEGG Orthology (KO) > Brite Hierarchies > Protein families: signaling and cellular processes > Transporters
  Transporters > Other transporters > Pores ion channels

## Genes in model organisms
  Homo sapiens (human): GJA4
  Mus musculus (house mouse): Gja4
  Rattus norvegicus (rat): Gja4
  Danio rerio (zebrafish): gja4

## Cross-references
  TC: 1.A.24.1.6

## References
  Reed KE et al. Molecular cloning and functional expression of human connexin37, an endothelial cell gap junction protein. J Clin Invest 91:997-1004 (1993) PMID:7680674
